Beta-D-glucan degradation: steps and enzymes across species

Class: Glycan metabolism. Curated in 5 organisms.

Members:
- 1,4-beta-D-glucan glucohydrolase (EC 3.2.1.74, 3.2.1.21), 2 proteins: Hydrolysis of (1->4)-linkages in (1->4)-beta-D-glucans, to remove successive glucose units.; Hydrolysis of terminal, non-reducing beta-D-glucosyl residues with release of beta-D-glucose.
- Cellobiose phosphorylase (EC 2.4.1.20), 1 protein: D-cellobiose + phosphate = alpha-D-glucose 1-phosphate + D-glucose
- Multifunctional glycoside hydrolase (EC 3.2.1.21, 3.2.1.23, 3.2.1.37, 3.2.1.74, 3.2.1.91), 1 protein: Hydrolysis of terminal, non-reducing beta-D-glucosyl residues with release of beta-D-glucose.; Hydrolysis of terminal non-reducing beta-D-galactose residues in beta-D-galactosides.; Hydrolysis of (1->4)-beta-D-xylans, to remove successive D-xylose residues from the non-reducing termini.; Hydrolysis of (1->4)-linkages in (1->4)-beta-D-glucans, to remove successive glucose units.; Hydrolysis of (1->4)-beta-D-glucosidic linkages in cellulose and cellotetraose, releasing cellobiose from the non-reducing ends of the chains.
- Lichenase-2 (EC 3.2.1.73), 1 protein: Hydrolysis of (1->4)-beta-D-glucosidic linkages in beta-D-glucans containing (1->3)- and (1->4)-bonds.
- Lichenase (EC 3.2.1.73), 1 protein: Hydrolysis of (1->4)-beta-D-glucosidic linkages in beta-D-glucans containing (1->3)- and (1->4)-bonds.
